L-methionine biosynthesis via de novo pathway in Bradyrhizobium japonicum

Class: Amino-acid biosynthesis

Sub-pathway: O-succinyl-L-homoserine from L-homoserine
Step 1 of 1: Homoserine O-succinyltransferase, gene metAS, UniProt A0A1D3PCJ5, EC 2.3.1.46
  L-homoserine + succinyl-CoA = O-succinyl-L-homoserine + CoA [RHEA:22008] PMID:28581482
  Location: Cytoplasm
  Evidence for the pathway: by sequence model
